MNXR193788: reaction in the MetaNetX namespace

Reaction: decarboxylated xanthommatin + CO2 = H(+) + xanthommatin
Mass and charge balanced.
Compounds:
- decarboxylated xanthommatin (MNXM1132836; metacycM:CPD-24276), C19H12N3O6, charge -1, SMILES [NH3+][C@@H](CC(=O)C1=CC=CC2=C1N=C1C(=CC(=O)C3=NC=CC([O-])=C31)O2)C(=O)[O-]
- CO2 (MNXM13; chebi:16526), CO2, charge 0, SMILES O=C=O
- H(+) (MNXM1; mnx:PROTON), H, charge 1, SMILES [H+]
- xanthommatin (MNXM4132; metacycM:XANTHOMMATIN), C20H11N3O8, charge -2, SMILES [NH3+][C@@H](CC(=O)C1=CC=CC2=C1N=C1C(=CC(=O)C3=NC(C(=O)[O-])=CC([O-])=C31)O2)C(=O)[O-]

The same reaction in each source database:
- MetaCyc RXN-22278: xanthommatin + H+ => decarboxylated xanthommatin + CO2
